Ortholog: E3 ubiquitin-protein ligase XBAT32/33
KEGG ortholog K19044
Symbol: XBAT32_33
EC: 2.3.2.27

## Functional classification
* KEGG Orthology (KO) > Brite Hierarchies > Protein families: genetic information processing > Ubiquitin system
* Enzymes > 2. Transferases > 2.3  Acyltransferases > 2.3.2  Aminoacyltransferases > 2.3.2.27  RING-type E3 ubiquitin transferase
* Ubiquitin system > Ubiquitin ligases (E3) > Single Ring-finger type E3 > Other single Ring-finger type E3

## Genes in model organisms
* Arabidopsis thaliana (thale cress): XBAT33, XBAT32
* Oryza sativa japonica (Japanese rice): OsJ_08676, XBOS36, OsJ_26639, XBOS33

## References
* Stone SL et al. Functional analysis of the RING-type ubiquitin ligase family of Arabidopsis. Plant Physiol 137:13-30 (2005) PMID:15644464
